phosphoryl chloride
Mus musculus, Comparative Toxicogenomics Database, MeSH C013196

Phosphoryl chloride results in decreased activity of protein:
- Ache, Bche (PMID 12641435)
